Type: protein
Organism: Homo sapiens

Curated causal relations that act on it:
FSTL1 (Follistatin-related protein 1) up-regulates the activity of [this protein] by binding.
  Evidence (PMID 20054002; Homo sapiens, cardiac microvascular endothelial cell): We identified [this protein] as a novel FSTL1-binding partner from the membrane fraction of endothelial cells. Co-immunoprecipitation assays revealed a direct physical interaction between FSTL1 and [this protein]. The work in the current study identifies [this protein] as a novel receptor for FSTL1 that mediates Akt activation and cell survival and function in cardiovascular cells in vitro.

Regulated entity: DIP2A
Identifier: Q14689
Protein name: Disco-interacting protein 2 homolog A